Abcg5 (MGI:MGI:1351659)
Organism: Mus musculus
Type: Gene Ontology causal activity model

Other statements:
- Abcg5 (located in apical part of cell (part of intestine)) [direct assay: PMID 15040800]
- Abcg5 (located in apical part of cell (part of liver)) [direct assay: PMID 15040800]
- Abcg5 (located in membrane (part of intestine)) [direct assay: PMID 15040800]
- Abcg5 (located in membrane (part of liver)) [direct assay: PMID 15040800]